# PdxQ regulon

Organism: Streptomyces scabiei 87.22
Source: RegPrecise 3
Regulator type: Transcription factor
Size: 2 genes in 2 operons
Method: comparative genomics reconstruction; positions are relative to the first gene's start codon

Regulated operons:
Operon pdxQ
  Site: AGCGCTACTCT-(15)-AGCGTAGCAGT at -19 (score 8.3)
  pdxQ (SCAB_74111): Transcriptional regulator, GntR/MocR family
Operon PF00892
  Site: ACTGCTACGCT-(15)-AGAGTAGCGCT at -85 (score 8.3)
  PF00892 (SCAB_74101): Permease of the drug/metabolite transporter (DMT) superfamily

Biological process: Pyridoxine/pyridoxal homeostasis; Metabolite transport
Effector: Pyridoxal-5-phosphate
Regulator family: GntR/MocR
Regulator locus tag: SCAB_74111
Regulog: PdxQ - Streptomycetaceae
